Organism: Shewanella woodyi (strain ATCC 51908 / MS32)

Member: tRNA-cytidine(32) 2-sulfurtransferase, gene ttcA (Swoo_2415), UniProt B1KFY6, EC 2.8.1.-
  cytidine(32) in tRNA + S-sulfanyl-L-cysteinyl-[cysteine desulfurase] + AH2 + ATP => 2-thiocytidine(32) in tRNA + L-cysteinyl-[cysteine desulfurase] + A + AMP + diphosphate + H(+) [RHEA:57048]
  Cofactors: Mg(2+), [4Fe-4S] cluster
  Location: Cytoplasm
  Evidence for the pathway: by sequence model

Pathway: tRNA modification in Shewanella woodyi (strain ATCC 51908 / MS32).
